L-lysine biosynthesis via DAP pathway in Synechococcus sp. (strain WH7803)

Class: Amino-acid biosynthesis

Sub-pathway: (S)-tetrahydrodipicolinate from L-aspartate
Step 3 of 4: 4-hydroxy-tetrahydrodipicolinate synthase, gene dapA (SynWH7803_0073), UniProt A5GHT4, EC 4.3.3.7
  L-aspartate 4-semialdehyde + pyruvate = (2S,4S)-4-hydroxy-2,3,4,5-tetrahydrodipicolinate + H2O + H(+) [RHEA:34171]
  Location: Cytoplasm
  Evidence for the pathway: by sequence model

Sub-pathway: LL-2,6-diaminopimelate from (S)-tetrahydrodipicolinate (aminotransferase route)
Step 1 of 1: LL-diaminopimelate aminotransferase, gene dapL (SynWH7803_0370), UniProt A5GIN1, EC 2.6.1.83
  (2S,6S)-2,6-diaminopimelate + 2-oxoglutarate = (S)-2,3,4,5-tetrahydrodipicolinate + L-glutamate + H2O + H(+) [RHEA:23988]
  Cofactors: pyridoxal 5'-phosphate
  Evidence for the pathway: by sequence model
